MNXR102066: Nitrite Reductase (hydroxylamine forming)

Reaction: nitrite + 2 Ferredoxin (reduced form 4:2) = 2 Ferredoxin (oxidized form 4:2) + hydroxylamine + H2O
Not balanced or not checked.

The same reaction in each source database:
- BiGG NTRIR5 (Nitrite Reductase (hydroxylamine forming)): H2O H2O + 2 Ferredoxin (oxidized form 4:2) + Hydroxylamine = 5 H+ + Nitrite + 2 Ferredoxin (reduced form 4:2)
